tnrA regulon
Bacillus subtilis subsp. subtilis str. 168, Abasy Atlas

Regulator gene: BSU13310, nitrogen sensing transcriptional regulator

Activated targets (50):
- ycsG (BSU04060), membrane protein: weak evidence
- ycsF (BSU04050), hypothetical protein: weak evidence
- yclF (BSU03670), di-tripeptide-proton ABC symporter: weak evidence
- ykoL (BSU13330), stress response protein YkoL: weak evidence
- oppF (BSU11470), oligopeptide transport ATP-binding protein OppF: weak evidence
- kipR (BSU04100), IclR family transcriptional regulator: weak evidence
- glnQ (BSU27430), glutamine transport ATP-binding protein GlnQ: weak evidence
- kipI (BSU04080), kinase A inhibitor: weak evidence
- appF (BSU11370), oligopeptide transport ATP-binding protein AppF: weak evidence
- appD (BSU11360), oligopeptide transport ATP-binding protein AppD: weak evidence
- appC (BSU11400), oligopeptide transport system permease protein AppC: weak evidence
- BSU11382, pseudo: weak evidence
- BSU11381, pseudo: weak evidence
- lipC (BSU04110), spore germination lipase LipC: weak evidence
- glnH (BSU27440), ABC transporter glutamine-binding protein GlnH: weak evidence
- glnM (BSU27450), glutamine ABC transporter permease protein GlnM: weak evidence
- ywrD (BSU36100), gamma-glutamyltransferase YwrD: weak evidence
- pucJ (BSU32430), uric acid permease PucJ: weak evidence
- pucK (BSU32440), uric acid permease PucK: weak evidence
- pucL (BSU32450), urate oxidase with peroxide reductase N-terminal domain: weak evidence
- pucM (BSU32460), 5-hydroxyisourate hydrolase: weak evidence
- kipA (BSU04090), kipi antagonist: weak evidence
- yxkC (BSU38850), hypothetical protein: weak evidence
- pucR (BSU32420), purine catabolism regulatory protein: weak evidence
- appB (BSU11390), oligopeptide transport system permease protein AppB: weak evidence
- glnP (BSU27460), glutamine ABC transporter permease protein GlnP: weak evidence
- yfiR (BSU08370), TetR family transcriptional regulator: weak evidence
- yfiS (BSU08380), MFS transporter: weak evidence
- yrbD (BSU27810), sodium/proton-dependent alanine carrier protein YrbD: weak evidence
- ycsI (BSU04070), hypothetical protein: weak evidence
- gabP (BSU06310), GABA permease: weak evidence
- nasB (BSU03320), assimilatory nitrate reductase electron transfer subunit: weak evidence
- nasC (BSU03310), assimilatory nitrate reductase catalytic subunit: weak evidence
- oppC (BSU11450), oligopeptide transport system permease protein OppC: weak evidence
- oppB (BSU11440), oligopeptide transport system permease protein OppB: weak evidence
- nasF (BSU03280), uroporphyrinogen-iii C-methyltransferase: weak evidence
- oppD (BSU11460), oligopeptide transport ATP-binding protein OppD: weak evidence
- nasD (BSU03300), nitrite reductase: weak evidence
- nasE (BSU03290), assimilatory nitrite reductase [NAD(P)H] small subunit: weak evidence
- ureB (BSU36650), urease subunit beta: weak evidence
- oppA (BSU11430), oligopeptide ABC transporter binding lipoprotein: weak evidence
- ansZ (BSU02690), asparaginase: weak evidence
- ureA (BSU36660), urease subunit gamma: weak evidence
- ureC (BSU36640), urease subunit alpha: weak evidence
- ykzB (BSU13320), hypothetical protein: weak evidence
- tnrA (BSU13310), MerR family transcriptional regulator: weak evidence
- nrgB (BSU36520), nitrogen-regulated PII-like regulator protein: weak evidence
- nrgA (BSU36510), ammonium transporter: weak evidence
- ysnD (BSU28320), hypothetical protein: weak evidence
- nasA (BSU03330), nitrate transporter: weak evidence

Repressed targets (34):
- ywlF (BSU36920), sugar phosphate isomerase YwlF: weak evidence
- alsT (BSU18120), amino acid carrier protein AlsT: weak evidence
- thrB (BSU32240), homoserine kinase: weak evidence
- thrC (BSU32250), threonine synthase: weak evidence
- ywdK (BSU37930), hypothetical protein: weak evidence
- degU (BSU35490), transcriptional regulatory protein DegU: weak evidence
- ywlG (BSU36910), hypothetical protein: weak evidence
- pel (BSU07560), pectate lyase: weak evidence
- ywdJ (BSU37940), purine permease YwdJ: weak evidence
- ilvB (BSU28310), acetolactate synthase large subunit: weak evidence
- yycC (BSU40470), hypothetical protein: weak evidence
- yycB (BSU40480), transporter: weak evidence
- yodF (BSU19580), symporter: weak evidence
- yvgT (BSU33460), hypothetical protein: weak evidence
- glnR (BSU17450), MerR family transcriptional regulator: weak evidence
- leuD (BSU28250), 3-isopropylmalate dehydratase small subunit: weak evidence
- leuB (BSU28270), 3-isopropylmalate dehydrogenase: weak evidence
- leuC (BSU28260), 3-isopropylmalate dehydratase large subunit: weak evidence
- leuA (BSU28280), 2-isopropylmalate synthase: weak evidence
- yoyD (BSU19579), membrane protein: weak evidence
- pyc (BSU14860), pyruvate carboxylase: weak evidence
- yuiA (BSU32090), hypothetical protein: weak evidence
- yycA (BSU40490), mannosyltransferase YycA: weak evidence
- ilvC (BSU28290), ketol-acid reductoisomerase: weak evidence
- yuiB (BSU32080), membrane protein: weak evidence
- ywdI (BSU37950), hypothetical protein: weak evidence
- hom (BSU32260), homoserine dehydrogenase: weak evidence
- ftsW (BSU14850), lipid II flippase FtsW: weak evidence
- gltA (BSU18450), glutamate synthase [NADPH] large chain: weak evidence
- degS (BSU35500), signal transduction histidine-protein kinase/phosphatase DegS: weak evidence
- gltB (BSU18440), glutamate synthase (small subunit, NADP-dependent): weak evidence
- glnA (BSU17460), glutamine synthetase: weak evidence
- yttA (BSU30360), membrane protein: weak evidence
- ilvH (BSU28300), acetolactate synthase small subunit: weak evidence
